Organism: Pseudomonas aeruginosa PAO1
Location: Unknown
Specific function: hydrolase activity

## Gene Ontology
Function: hydrolase activity

Protein: hypothetical protein (PA4916)